Relations of Homo sapiens ATF7 in PhosphoSitePlus, through Pathway Commons

ATF7 has its phosphorylation controlled by MAPK11 [PMID 18669648, 18950637, 19413330, 19651622, 19690332, 20068231 and 23 more].